PERK-mediated regulation of the mTOR-PI3K-Akt pathway
Recent insights into PERK-dependent signaling from the stressed endoplasmic reticulum. Alexander McQuiston, et al. F1000Res. 2017;6:1897. PMC5664976, F2

Endoplasmic reticulum (ER) stress sequesters ER resident chaperone binding immunoglobulin protein (BiP) away from luminal domain of PERK, leading to PERK activation. Activated PERK contains lipid kinase activity and converts diacylglycerol to phosphatidic acid (PA). PA is instrumental in mammalian target of rapamycin (mTOR) complex formation. mTOR activation can inhibit insulin receptor substrates via phosphorylation and block PI3K-Akt activation. Alternatively, mTOR complex can activate Akt and downstream pathways via phosphorylation. Activating transcription factor 4 (ATF4)-dependent expression of SESTRIN2 and regulated IRE1-dependent decay 1 (RIDD1) can indirectly suppresses mTOR activity (indirect regulation illustrated by dashed lines). Akt-mediated downstream signaling pathways can have both pro-survival and pro-death impacts on cell fate. mTOR, mechanistic target of rapamycin; PERK, protein kinase RNA-like endoplasmic reticulum kinase.
